Candidate Homo sapiens genes, from OCR of the figure and alias matching: SRC, VAV2, RAC1, IQGAP1

Caption: In choroidal endothelial cell, upon binding to VEGF, VEGFR2 interacts with IQGAP1, leading to VEGFR2 activation. Activated VEGFR2 recruits Src and results in Src phosphorylation. Once Src is activated by VEGFR2 and IQGAP1, it activates Rac1 potentially involving phosphorylation of vav guaninenucleotide exchange factor 2 (Vav2), then leads to Src activation (from Rac1GDP to Rac1GTP). Once Rac1 is activated, Rac1GTP binds to IQGAP1 via GRD domain. This interaction between IQGAP1 and Rac1 maintains persistent Rac1 activation, which leads to CEC migration and CNV formation (the diagram was produced with BioRender).
Paper: IQGAP1 Causes Choroidal Neovascularization by Sustaining VEGFR2-mediated Rac1 Activation. Haibo Wang, et al. Angiogenesis. ;23(4):685-698. PMC7530064, F9
Pathway figure: Diagram of signaling pathway of IQGAP1 in regulation of VEGFR2-Src-Rac1 activation in choroidal angiogenesis
